iY75_1357: Lysine Metabolism
Organism: Escherichia coli str. K-12 substr. W3110
3 reactions and 3 genes.

1. Glutarate-semialdehyde:NAD+ oxidoreductase, EC 1.2.1.20
   H2O + Nicotinamide adenine dinucleotide + 5-Oxopentanoate <=> Glutarate + 2 H+ + Nicotinamide adenine dinucleotide - reduced  (cytosol)
   Genes: gabD

2. Glutaryl-CoA synthetase, EC 6.2.1.6
   ATP + Coenzyme A + Glutarate => ADP + Glutaryl-CoA mitochondria + Phosphate  (cytosol)
   Genes: Y7U_RS03785

3. Piperideine dehydrogenase, EC 1.5.1
   2 H2O + Nicotinamide adenine dinucleotide + Piperideine => 5-Aminopentanoate + H+ + Nicotinamide adenine dinucleotide - reduced  (cytosol)
   Genes: garR

Genes: gabD, Y7U_RS03785, garR